dothistromin biosynthetic gene cluster (FunBGCs FBGC00586)

Organism: Dothistroma septosporum NZE10
Core enzymes: none

Genes, in cluster order
- aflR (DOTSEDRAFT_75566; EME38895.1; 479 aa, -): transcription factor AflR
- aflJ (DOTSEDRAFT_57214; EME38896.1; 456 aa, +): transcriptional coactivator AflJ

References: PMID 23209441, doi:10.1371/journal.pgen.1003088